integrator complex subunit 4
KEGG ortholog K13141
Symbol: INTS4

[Functional classification]
  KEGG Orthology (KO) > Brite Hierarchies > Protein families: genetic information processing > Spliceosome
  Spliceosome > Other splicing related proteins > Proteins involved in snRNP biogenesis > Integrator complex

[Genes in model organisms]
  Homo sapiens (human): INTS4
  Mus musculus (house mouse): Ints4
  Drosophila melanogaster (fruit fly): IntS4
  Caenorhabditis elegans (nematode): ints-4
  Arabidopsis thaliana (thale cress): SIEL
  Rattus norvegicus (rat): Ints4
  Danio rerio (zebrafish): ints4
  Oryza sativa japonica (Japanese rice): 4332448

[References]
  Takata H et al. The integrator complex is required for integrity of Cajal bodies. J Cell Sci 125:166-75 (2012) doi:10.1242/jcs.090837
